Complex: Na(+)/K(+) ATPase
Species: Sus scrofa
Database: CORUM
Synonyms: ATP1A1-ATP1B1-FXYD2 complex
Functions: ATP binding; cation transmembrane transporter activity; cation transport; ATPase activity, coupled to transmembrane movement of substances; plasma membrane
Cell line: kidney
Purification: x-ray crystallography
Reference: PMID 18075585

Subunits (3):
- ATP1A1 (ATPase Na+/K+ transporting subunit alpha 1): Sodium/potassium-transporting ATPase subunit alpha-1
- ATP1B1 (ATPase Na+/K+ transporting subunit beta 1): Sodium/potassium-transporting ATPase subunit beta-1
- FXYD2 (FXYD domain containing ion transport regulator 2): FXYD domain-containing ion transport regulator
